UDP-glucose:limonin glucosyltransferase
KEGG reaction R05325

Equation
UDP-glucose + Limonin <=> Glucosyl-limonin + UDP

Compounds
  UDP (C00015, C9H14N2O12P2)
  UDP-glucose (C00029, C15H24N2O17P2)
  Limonin (C03514, C26H30O8)
  Glucosyl-limonin (C06740, C32H42O14)

Enzymes
  limonoid glucosyltransferase (EC 2.4.1.210)

Comment
  open D-ring is necessary (see R08462+R08859)

Cross-references
  RHEA: 11259
